Curated chemical-gene interactions, Comparative Toxicogenomics Database
Organism: Oryctolagus cuniculus

The compound results in decreased expression of protein:
- CYP4A14, CYP4A22, CYP4F2 (PMID 15964316)

The compound results in decreased activity of protein:
- PLD1 (PMID 15964316)

Interactions in context:
- the compound inhibits the reaction [Norepinephrine results in increased activity of PLD1 protein] (PMID 15964316)

Compound: Fenofibrate (MeSH D011345)
